CH25H (Homo sapiens): relations recorded in Recon X
These relations were computed from reaction records, so a cited paper may support only one of the underlying steps.

CH25H catalyses a step that follows the step catalysed by DHCR24 [PMID 6833883, 9852097, 11519011, 17015489, 17984220, 18216769 and 2 more]; DHCR7 [PMID 9465114, 9634533, 9653161, 9683613, 9852097, 15670717]; STS [PMID 1606923, 10049998].
CH25H catalyses a step that precedes the step catalysed by BAAT [PMID 12679481]; CYP7B1 [PMID 9802883, 9852097, 10588945, 18252231, 18855023, 19439420 and 1 more].
CH25H controls consumption of cholesterol [PMID 9852097].
CH25H controls production of 25-hydroxycholesterol [PMID 9852097].